Reaction: 7 NADH + 8 acetyl-CoA + 6 H2O2 = hexadecenoyl-CoA + 7 CoA + 6 O2 + 7 NAD(+) + 7 H2O
Not balanced or not checked.
Compounds:
- NADH (MNXM10; chebi:57945), C21H27N7O14P2, charge -2, SMILES NC(=O)C1=CN([C@@H]2O[C@H](COP(=O)([O-])OP(=O)([O-])OC[C@H]3O[C@@H](N4C=NC5=C4N=CN=C5N)[C@H](O)[C@@H]3O)[C@@H](O)[C@H]2O)C=CC1
- acetyl-CoA (MNXM1104266; chebi:57288), C23H34N7O17P3S, charge -4, SMILES CC(=O)SCCNC(=O)CCNC(=O)[C@H](O)C(C)(C)COP(=O)([O-])OP(=O)([O-])OC[C@H]1O[C@@H](N2C=NC3=C2N=CN=C3N)[C@H](O)[C@@H]1OP(=O)([O-])[O-]
- H2O2 (MNXM732620; chebi:16240), H2O2, charge 0, SMILES [H]OO[H]
- hexadecenoyl-CoA (MNXM56353; chebi:24549)
- CoA (MNXM727276; chebi:57287), C21H32N7O16P3S, charge -4, SMILES CC(C)(COP(=O)([O-])OP(=O)([O-])OC[C@H]1O[C@@H](N2C=NC3=C2N=CN=C3N)[C@H](O)[C@@H]1OP(=O)([O-])[O-])[C@@H](O)C(=O)NCCC(=O)NCCS
- O2 (MNXM735438; chebi:15379), O2, charge 0, SMILES O=O
- NAD(+) (MNXM8; chebi:57540), C21H26N7O14P2, charge -1, SMILES NC(=O)C1=CC=C[N+]([C@@H]2O[C@H](COP(=O)([O-])OP(=O)([O-])OC[C@H]3O[C@@H](N4C=NC5=C4N=CN=C5N)[C@H](O)[C@@H]3O)[C@@H](O)[C@H]2O)=C1
- H2O (WATER; mnx:WATER), H2O, charge 0, SMILES [H]O[H]

The same reaction in each source database:
- ModelSEED: 7 H2O + 7 NAD + 6 O2 + 7 CoA + Hexadecenoyl-CoA = 7 NADH + 8 Acetyl-CoA + 6 H2O2 + 8 H+

Names: Fatty acid oxidation; FAO161p_odd; Fatty acid oxidation (double bond on odd num. carbon)

Source identifiers: ModelSEED rxn09469
MetaNetX MNXR136049
